Dbn1 (MGI:MGI:1931838)
GO-CAM causal activity model. Organism: Mus musculus.

Annotated activities:
- Dbn1 acts causally upstream of or within actin filament organization [direct assay: PMID 11991718]
- Dbn1 acts causally upstream of or within cell communication by chemical coupling [mutant phenotype: PMID 15084279]
- Dbn1 acts causally upstream of or within cell communication by electrical coupling [mutant phenotype: PMID 15084279]
- Dbn1 acts causally upstream of or within maintenance of protein location in cell [mutant phenotype: PMID 15084279]
- Dbn1 has protein binding; input Gja1; occurs in brain [physical interaction: PMID 15084279]
Other statements:
- Dbn1 (located in actin cytoskeleton) [direct assay: PMID 11991718]
- Dbn1 (located in cell-cell junction) [direct assay: PMID 15084279]
- Dbn1 (located in gap junction) [direct assay: PMID 15084279]
- Dbn1 (located in membrane (part of brain)) [direct assay: PMID 15084279]
- Dbn1 (located in plasma membrane (part of astrocyte)) [direct assay: PMID 15084279]